Target: hsa-miR-21*
Organism: Homo sapiens
Identifier: MIMAT0004494

Regulation collected from pathway and interaction resources:
1. STAT3 (Signal transducer and activator of transcription 3) activates (majority of sources) or inhibits hsa-miR-21* [ENCODE, TransmiR; PMID 17496199, 20546595, 20797623, 21715655, 24853489, 25031007, 25087183, 25118289, 25365510]
2. NFKB1 (Nuclear factor NF-kappa-B p105 subunit) activates (majority of sources) or inhibits hsa-miR-21* [ENCODE, TransmiR; PMID 21081469, 21555366, 22286762, 25799148, 26080425]
3. RELA (Transcription factor p65) induces transcription of hsa-miR-21* [TransmiR; PMID 20144951, 21730150, 24752868, 27876571]
4. CREBBP (Histone lysine acetyltransferase CREBBP) induces transcription of hsa-miR-21* [TransmiR; PMID 21555366, 24983504]
5. EP300 (Histone acetyltransferase p300) induces transcription of hsa-miR-21* [ENCODE, TransmiR; PMID 23451269, 24983504]
6. ESR1 (Estrogen receptor) activates (majority of sources) or inhibits hsa-miR-21* [TransmiR; PMID 19264808, 19826037]
7. ETS1 (Protein C-ets-1) activates (majority of sources) or inhibits hsa-miR-21* [TransmiR; PMID 24080728, 24149370]
8. FOS (Protein c-Fos) induces transcription of hsa-miR-21* [TransmiR; PMID 21273303, 26193421]
9. PTEN (Phosphatidylinositol 3,4,5-trisphosphate 3-phosphatase and dual-specificity protein phosphatase PTEN) regulates transcription of hsa-miR-21* [TransmiR; PMID 18460397, 20048743]
10. REST (RE1-silencing transcription factor) represses transcription of hsa-miR-21* [TransmiR; PMID 18362916, 19150961]
11. TGFB1 (Transforming growth factor beta-1 proprotein) induces transcription of hsa-miR-21* [TransmiR; PMID 20705240, 22960625]
12. AR (Androgen receptor) induces transcription of hsa-miR-21* [TransmiR; PMID 19738047]
13. BMP6 (Bone morphogenetic protein 6) represses transcription of hsa-miR-21* [TransmiR; PMID 19308091]
14. BMPR1A (Bone morphogenetic protein receptor type-1A) regulates transcription of hsa-miR-21* [TransmiR; PMID 20130193]
15. BMPR1B (Bone morphogenetic protein receptor type-1B) regulates transcription of hsa-miR-21* [TransmiR; PMID 20130193]
16. CREB1 (Cyclic AMP-responsive element-binding protein 1) induces transcription of hsa-miR-21* [TransmiR; PMID 21555366]
17. DDX5 (Probable ATP-dependent RNA helicase DDX5) induces transcription of hsa-miR-21* [TransmiR; PMID 22086602]
18. DTX1 (E3 ubiquitin-protein ligase DTX1) induces transcription of hsa-miR-21* [TransmiR; PMID 23451269]
19. EGFR (Epidermal growth factor receptor) regulates transcription of hsa-miR-21* [TransmiR; PMID 20093556]
20. ETV5 (ETS translocation variant 5) regulates transcription of hsa-miR-21* [TransmiR; PMID 21768389]
21. FOXO3 (Forkhead box protein O3) represses transcription of hsa-miR-21* [TransmiR; PMID 20371612]
22. GFI1 (Zinc finger protein Gfi-1) represses transcription of hsa-miR-21* [TransmiR; PMID 24334453]
23. GRHL3 (Grainyhead-like protein 3 homolog) represses transcription of hsa-miR-21* [TransmiR; PMID 22614019]
24. HIF1A (Hypoxia-inducible factor 1-alpha) induces transcription of hsa-miR-21* [TransmiR; PMID 24983504]
25. HOXA9 (Homeobox protein Hox-A9) induces transcription of hsa-miR-21* [TransmiR; PMID 24334453]
26. IL1B (Interleukin-1 beta) induces transcription of hsa-miR-21* [TransmiR; PMID 23078795]
27. JUN (Transcription factor Jun) induces transcription of hsa-miR-21* [ENCODE, TransmiR; PMID 24606718]
28. KLF4 (Krueppel-like factor 4) induces transcription of hsa-miR-21* [TransmiR; PMID 25202123]
29. KLF9 (Krueppel-like factor 9) represses transcription of hsa-miR-21* [TransmiR; PMID 25305446]
30. MEIS1 (Homeobox protein Meis1) induces transcription of hsa-miR-21* [TransmiR; PMID 24334453]
31. NFIB (Nuclear factor 1 B-type) represses transcription of hsa-miR-21* [TransmiR; PMID 18384814]
32. PBX1 (Pre-B-cell leukemia transcription factor 1) induces transcription of hsa-miR-21* [TransmiR; PMID 24334453]
33. PPARG (Peroxisome proliferator-activated receptor gamma) represses transcription of hsa-miR-21* [TransmiR; PMID 28522568]
34. PRDM1 (PR domain zinc finger protein 1) represses transcription of hsa-miR-21* [TransmiR; PMID 22634616]
35. REL (Proto-oncogene c-Rel) induces transcription of hsa-miR-21* [TransmiR; PMID 21730150]
36. RUNX2 (Runt-related transcription factor 2) represses transcription of hsa-miR-21* [TransmiR; PMID 26853468]
37. SMAD3 (SMAD family member 3) induces transcription of hsa-miR-21* [TransmiR; PMID 23126427]
38. SPI1 (Transcription factor PU.1) induces transcription of hsa-miR-21* [TransmiR; PMID 18384814]
39. TCF4 (Transcription factor 4) induces transcription of hsa-miR-21* [ENCODE, TransmiR; PMID 21956205]
40. TCF7L2 (Transcription factor 7-like 2) induces transcription of hsa-miR-21* [TransmiR; PMID 21956205]
41. TH (Tyrosine 3-monooxygenase) represses transcription of hsa-miR-21* [TransmiR; PMID 27159391]
42. ZBTB7A (Zinc finger and BTB domain-containing protein 7A) induces transcription of hsa-miR-21* [TransmiR; PMID 23355454]